Organism: Pseudomonas aeruginosa PAO1
Source: PAMDB

## Proteins
Biotin carboxylase (accC, PA4848); Biotin carboxyl carrier protein of acetyl-CoA carboxylase (accB, PA4847); Acetyl-coenzyme A carboxylase carboxyl transferase subunit alpha (accA, PA3639); Acetyl-coenzyme A carboxylase carboxyl transferase subunit beta (accD, PA3112); probable acyl-CoA carboxylase subunit (PA0494); Malonyl CoA-acyl carrier protein transacylase (fabD, PA2968); 3-oxoacyl-[acyl-carrier-protein] synthase III acetyl CoA ACP transacetylase; beta-ketoacyl-ACP synthase III (fabH2, PA3333); PqsD (pqsD, PA0999); (3R)-hydroxymyristoyl-[acyl-carrier-protein] dehydratase (fabZ, PA3645); Enoyl-[acyl-carrier-protein] reductase [NADH] (fabI, PA1806); hypothetical protein (PA3286); 3-hydroxydecanoyl-[acyl-carrier-protein] dehydratase (fabA, PA1610); 3-oxoacyl-[acyl-carrier-protein] synthase 1 (fabB, PA1609); 3-oxoacyl-acyl carrier protein synthase II (fabF2, PA1373); hypothetical protein (PA0098); probable beta-ketoacyl synthase (PA5174); 3-oxoacyl-[acyl-carrier-protein] synthase 2 (fabF, PA2965); beta-ketoacyl reductase (rhlG, PA3387); probable short-chain dehydrogenase (PA4089); probable short-chain dehydrogenase (PA0182); 3-oxoacyl-[acyl-carrier-protein] reductase (fabG, PA2967); probable short-chain dehydrogenase (PA4389); probable short-chain dehydrogenase (PA4786)

## Metabolites
cis-vaccenate; palmitoleate; laurate; palmitate; NADP+; NADPH; H2O; NAD+; NADH; CO2; coenzyme+A; hydrogen+carbonate; acetyl-CoA; ATP; H+; malonyl-CoA; phosphate; ADP

Pathway: superpathway of fatty acids biosynthesis (PWY-6285)